Pathway figure: Cartoon of mTORC1, Wnt/Beta-catenin, and estrogen receptor A (ERA) molecular pathway interplay in the female-specific, Tsc2-null, rare lung disease lymphangioleiomyomatosis (LAM)
Paper: CrossTORC and WNTegration in Disease: Focus on Lymphangioleiomyomatosis. Jilly Frances Evans, et al. Int J Mol Sci. 2021 Mar;22(5):2233. PMC7956553, F4
Automatic matches of the figure's words to Homo sapiens gene names (unchecked): WNT3A, LRP6, LRP5, GSK3B, CTNNB1, WNT5A, CCND2
Automatic matches of the figure's words to Mus musculus gene names (unchecked): Wnt3a, Lrp6, Lrp5, Gsk3b, Ctnnb1, Wnt5a, Ccnd2

Caption: Cartoon of mTORC1, Wnt/β-catenin, and estrogen receptor α (ERα) molecular pathway interplay in the female-specific, Tsc2-null, rare lung disease lymphangioleiomyomatosis (LAM). Estrogen activates ERα nuclear localization and dimerization. In the absence of Tsc2 suppressor function, mTORC1 activates S6K phosphorylation, which, in turn, phosphorylates and activates ERα. Estrogen-stimulated genes, such as the Wnt ligands Wnt3a/5a, are transcribed and can in an autocrine manner activate frizzled (FZD) and LRP5/6 Wnt receptors. S6K also phosphorylates GSK3β, resulting in deactivation of the β-catenin destruction complex. β-catenin translocates to the nucleus, enhancing transcription of Wnt/β-catenin specific genes, such as cyclin D2 (ccnd2).
